Organism: Homo sapiens
Category: Metabolite Pathway / Signaling

Summary:
Histamine is a ubiquitous messenger molecule released from mast cells, basophils, enterochromaffin-like cells, and neurons. Its various actions are mediated by histamine receptors H1, H2, H3, and H4. Histamine receptor H1 belongs to the family of G-protein-coupled receptors (GPCRs), and it is expressed in smooth muscles, on vascular endothelial cells, in the heart, and in the central nervous system. It is linked to an intracellular G-protein (Gαq) that activates phospholipase C and the phosphatidylinositol (PIP2) signalling pathway which promotes inflammatory processes through calcium ion release and expression of the NF-κB immune response transcription factor. H1-antihistamines inactivate the H1 receptor and are administered to attenuate inflammatory process in order to treat conditions such as allergic rhinitis, allergic conjunctivitis, and urticaria. Upon binding by histamine, the H1 receptor allosterically activates the G-protein by exchanging GDP for GTP at the G-protein's alpha subunit (Gαq). This results in the dissociation of a Gαq-GTP monomer and a Gβγ dimer from the receptor . Gαq-GTP activates phospholipase C-beta which cleaves the membrane lipid phosphatidylinositol 4,5-bisphosphate (PIP2) into the secondary messengers inositol 1,4,5-trisphosphate (IP3) and diacylglycerol (DAG). IP3 diffuses through the cytoplasm to the ER and binds to the inositol 1,4,5-trisphosphate (Ins3P) receptor, releasing calcium from the endoplasmic reticulum into the cytoplasm. An increase in the calcium concentration results in increased mediator release and decreased mast cell stability. Both calcium and DAG activate the kinase activity of protein kinase C beta (PKC). Among many other functions, PKC activates NF-κB. This leads to increased antigen presentation and increased expression of pro-inflammatory cytokines, cell adhesion molecules, and chemotactic factors.

Steps:
1. Transport: Calcium [Endoplasmic Reticulum] => Calcium [Cytoplasm]; transporter: Inositol 1,4,5-trisphosphate receptor type 1 (ITPR1)
2. Histamine H1 receptor (Homo sapiens)_Gαq (Homo sapiens)_Guanosine diphosphate_Gβγ (Homo sapiens) (HRH1, GNAQ, GNB1, GNG2) => Histamine_Histamine H1 receptor (Homo sapiens) (HRH1) + Guanosine triphosphate_Gαq (Homo sapiens) (GNAQ) + Gβγ (GNB1, GNG2); in Cell Membrane
3. Water + phosphatidylinositol 4,5-bisphosphate => 1,2-diacyl-sn-glycerol + Inositol 1,4,5-trisphosphate; enzyme: 1-phosphatidylinositol 4,5-bisphosphate phosphodiesterase beta-1 (PLCB1); in Cell Membrane

Regulation:
[Guanosine triphosphate:Gαq] activates (+) Phospholipase C, beta 1
Histamine activates (+) [Histamine H1 receptor:Gαq:Guanosine diphosphate:Gβγ]
1,2-Diacyl-sn-glycerol activates (+) protein kinase C beta
Inositol 1,4,5-trisphosphate activates (+) Inositol 1,4,5-trisphosphate receptor type 1 (ITPR1)
protein kinase C beta activates (+) Nuclear factor NF-kappa-B p105 subunit (NFKB1)
Calcium activates (+) protein kinase C beta

Linked pathways:
Mast Cells Release Histamine via Histamine

Proteins:
Gβ (GNB1, P62873); Protein kinase C beta type (PRKCB, P05771); Inositol 1,4,5-trisphosphate receptor type 1 (ITPR1, Q14643); Guanine nucleotide-binding protein G(q) subunit alpha (GNAQ, P50148); 1-phosphatidylinositol 4,5-bisphosphate phosphodiesterase beta-1 (PLCB1, Q9NQ66); Gγ (GNG2, P59768); Nuclear factor NF-kappa-B p105 subunit (NFKB1, P19838); Histamine H1 receptor (HRH1, P35367)

Metabolites:
1,2-diacyl-sn-glycerol; Calcium; Guanosine diphosphate; Guanosine triphosphate; Histamine; Inositol 1,4,5-trisphosphate; Water; phosphatidylinositol 4,5-bisphosphate

References:
PMID 22035879, PMID 2174351, PMID 11118617, PMID 10760467, PMID 9628581, PMID 27108799, PMID 3095147, PMID 16710414, PMID 10833460

Pathway: Histamine H1 Receptor Activation (SMP0063452, PW064412)